UMP biosynthesis via de novo pathway in Bacillus anthracis (strain CDC 684 / NRRL 3495)

Class: Pyrimidine metabolism

Sub-pathway: (S)-dihydroorotate from bicarbonate
Step 1 of 3: Carbamoyl phosphate synthase large chain, gene carB (BAMEG_0606), UniProt C3L740, EC 6.3.4.16, 6.3.5.5
  hydrogencarbonate + L-glutamine + 2 ATP + H2O = carbamoyl phosphate + L-glutamate + 2 ADP + phosphate + 2 H(+) [RHEA:18633]
  hydrogencarbonate + NH4(+) + 2 ATP = carbamoyl phosphate + 2 ADP + phosphate + 2 H(+) [RHEA:18029]
  Cofactors: Mg(2+), Mn(2+)
  Evidence for the pathway: by sequence model
Step 2 of 3: Aspartate carbamoyltransferase catalytic subunit, gene pyrB (BAMEG_0603), UniProt C3L737, EC 2.1.3.2
  carbamoyl phosphate + L-aspartate = N-carbamoyl-L-aspartate + phosphate + H(+) [RHEA:20013]
  Function: Catalyzes the condensation of carbamoyl phosphate and aspartate to form carbamoyl aspartate and inorganic phosphate, the committed step in the de novo pyrimidine nucleotide biosynthesis pathway.
  Evidence for the pathway: by sequence model
Step 3 of 3: Dihydroorotase, gene pyrC (BAMEG_0604), UniProt C3L738, EC 3.5.2.3
  (S)-dihydroorotate + H2O = N-carbamoyl-L-aspartate + H(+) [RHEA:24296]
  Cofactors: Zn(2+)
  Evidence for the pathway: by sequence model

Sub-pathway: orotate from (S)-dihydroorotate (NAD(+) route)
Step 1 of 1: Dihydroorotate dehydrogenase B (NAD(+)), catalytic subunit, gene pyrD (BAMEG_0608), UniProt C3L742, EC 1.3.1.14
  (S)-dihydroorotate + NAD(+) = orotate + NADH + H(+) [RHEA:13513]
  Cofactors: FMN
  Location: Cytoplasm
  Function: Catalyzes the conversion of dihydroorotate to orotate with NAD(+) as electron acceptor.
Step 1 of 1: Dihydroorotate dehydrogenase B (NAD(+)), electron transfer subunit, gene pyrK (BAMEG_0607), UniProt C3L741
  Cofactors: [2Fe-2S] cluster, FAD
  Function: Responsible for channeling the electrons from the oxidation of dihydroorotate from the FMN redox center in the PyrD type B subunit to the ultimate electron acceptor NAD(+).
  Evidence for the pathway: by sequence model

Sub-pathway: UMP from orotate
Step 1 of 2: Orotate phosphoribosyltransferase, gene pyrE (BAMEG_0610), UniProt C3L744, EC 2.4.2.10
  orotidine 5'-phosphate + diphosphate = orotate + 5-phospho-alpha-D-ribose 1-diphosphate [RHEA:10380]
  Cofactors: Mg(2+)
  Evidence for the pathway: by sequence model
Step 2 of 2: Orotidine 5'-phosphate decarboxylase, gene pyrF (BAMEG_0609), UniProt C3L743, EC 4.1.1.23
  orotidine 5'-phosphate + H(+) = UMP + CO2 [RHEA:11596]
  Evidence for the pathway: by sequence model
